Reaction: PMF (MNXM01) [side 1] + Tryptophanyl-Glutamyl-Leucine (MNXM744930) [side 1] = PMF (MNXM01) [side 2] + Tryptophanyl-Glutamyl-Leucine (MNXM744930) [side 2]
Mass and charge balanced. Transport between compartments.

The same reaction in each source database:
- BiGG: H+ [cytosol] + Tryptophanyl-Glutamyl-Leucine [cytosol] = H+ [extracellular] + Tryptophanyl-Glutamyl-Leucine [extracellular]

Names: Transport of TrpGluLeu, Extracellular

Source identifiers: BiGG TRPGLULEUt
MetaNetX MNXR163056
